MNXR206544: reaction in the MetaNetX namespace

Reaction: NADH (MNXM10) + H(+) (MNXM1) + 8-Dehydrocholesterol (MNXM39317) + O2 (MNXM735438) = 27alpha-hydroxy-8-dehydrocholesterol (MNXM1560307) + NAD(+) (MNXM8) + H2O (WATER)
Mass and charge balanced.
Compounds:
- NADH (MNXM10; chebi:57945), C21H27N7O14P2, charge -2, SMILES NC(=O)C1=CN([C@@H]2O[C@H](COP(=O)([O-])OP(=O)([O-])OC[C@H]3O[C@@H](N4C=NC5=C4N=CN=C5N)[C@H](O)[C@@H]3O)[C@@H](O)[C@H]2O)C=CC1
- H(+) (MNXM1; mnx:PROTON), H, charge 1, SMILES [H+]
- 8-Dehydrocholesterol (MNXM39317; chebi:89982), C27H44O, charge 0, SMILES CC(C)CCC[C@@H](C)[C@H]1CC[C@H]2C3=C(CC[C@]12C)[C@@]1(C)CC[C@H](O)CC1=CC3
- O2 (MNXM735438; chebi:15379), O2, charge 0, SMILES O=O
- 27alpha-hydroxy-8-dehydrocholesterol (MNXM1560307; vmhM:CE1294), C27H44O2, charge 0, SMILES C[C@@H](CO)CCC[C@H](C)[C@@H]1CC[C@@H]2C3=C(CC[C@]21C)[C@]1(C)CC[C@@H](O)CC1=CC3
- NAD(+) (MNXM8; chebi:57540), C21H26N7O14P2, charge -1, SMILES NC(=O)C1=CC=C[N+]([C@@H]2O[C@H](COP(=O)([O-])OP(=O)([O-])OC[C@H]3O[C@@H](N4C=NC5=C4N=CN=C5N)[C@H](O)[C@@H]3O)[C@@H](O)[C@H]2O)=C1
- H2O (WATER; mnx:WATER), H2O, charge 0, SMILES [H]O[H]

The same reaction in each source database:
- VMH RE2221C: O2 + h + Nicotinamide adenine dinucleotide - reduced + 8-dehydrocholesterol => Water + Nicotinamide adenine dinucleotide + 27alpha-hydroxy-8-dehydrocholesterol
- VMH RE2221M: O2 + h + Nicotinamide adenine dinucleotide - reduced + 8-dehydrocholesterol => Water + Nicotinamide adenine dinucleotide + 27alpha-hydroxy-8-dehydrocholesterol
